Novel inactivated whole-cell Pseudomonas aeruginosa vaccine that acts through the cGAS-STING pathway
A novel inactivated whole-cell Pseudomonas aeruginosa vaccine that acts through the cGAS-STING pathway. Cuicui Ma, et al. Signal Transduct Target Ther. 2021;6:353. PMC8484301, F4

Activated pathways in DCs stimulated by XPa and the immune response during immunization and infection. a The activated pathways in DCs induced by XPa. TLR4 recognizes LPS, TLR5 recognizes the flagellin protein, the cGAS-STING pathway is stimulated by nucleic acids, and TLR9 recognizes CpG (which was not detected in XPa). MyD88 can activate IRF3 through the TBK1 protein in TLR4 signaling, thus increasing downstream gene expression (MyD88–TBK1-independent genes). b The immune response during immunization and infection. Upon encountering XPa, DCs are rapidly activated and become mature. Mature DCs migrate to the lymph nodes where DCs present antigens to T cells. Following antigen encounter, T cells are activated, proliferate, and differentiate into effector and memory T cells (TCMs and TEMs). When mice are exposed to PAO1 challenge, TEMs help rapidly clear the bacteria

Possible Homo sapiens genes, matched automatically to the figure's text: TLR4, MYD88, MAL, TBK1, TLR5, CGAS, XPA, IRF3, TLR9
